Cert1 (MGI:MGI:1915268)
GO-CAM causal activity model. Organism: Mus musculus.

Annotated activities:
- Cert1 has kinase activity [PMID 11007769]
- Cert1 acts causally upstream of or within cell population proliferation (occurs in embryo) [PMID 19139267]
- Cert1 acts causally upstream of or within response to endoplasmic reticulum stress [PMID 19139267]
- Cert1 acts causally upstream of or within lipid homeostasis [PMID 19139267]
- Cert1 acts causally upstream of or within muscle contraction [PMID 19139267]
- Cert1 acts causally upstream of or within ceramide metabolic process [PMID 19139267]
- Cert1 acts causally upstream of or within signal transduction [PMID 19139267]
- Cert1 acts causally upstream of or within cell morphogenesis [PMID 19139267]
- Cert1 acts causally upstream of or within endoplasmic reticulum organization [PMID 19139267]
- Cert1 acts causally upstream of or within heart morphogenesis [PMID 19139267]
- Cert1 acts causally upstream of or within mitochondrion organization [PMID 19139267]
- Cert1 acts causally upstream of or within in utero embryonic development [PMID 19139267]
Other statements:
- Cert1 (located in cytosol) [PMID 19139267]
- Cert1 (located in mitochondrion) [PMID 19139267]